Monoalkylmonoacylglycero-3-phosphoethanolamine
==============================================

SwissLipids class SLM:000055214.
Abbreviation: PE(O-)
Synonyms: Phosphatidylethanolamine (O-)
Parent class: Glycerophosphoethanolamine
Formula: C6H12NO7PR2
SMILES: [NH3+]CCOP([O-])(=O)OCC(CO[*])O[*]
ChEBI: CHEBI:78199
Subclasses: 1-O-alkyl-2-acyl-glycero-3-phosphoethanolamine; 1-O-(alk-1-enyl)-acyl-sn-glycero-3-phosphoethanolamine
Lipid structures in the class: 2070